# Dystonia, Paroxysmal
Organism: Homo sapiens
Source: DisGeNet, disease

Members (18):
1. ACTB, ANO3, ATP1A3, CACNA1B, CHRNA4, CIZ1, COL6A3, CYP2D6, GCH1, GNAL, KMT2B, PRKRA, SCP2, SERAC1, SLC30A10, TH, THAP1, TOR1A